Crabp1, cellular retinoic acid binding protein I (Mus musculus)

Lipid-related gene in the LIPID MAPS Proteome Database (LMP000390). Gene ID 12903. UniProt P62965.

Synonyms: AI326249; CRABP-I; Crabp-1; CrabpI; Rbp-5
Alternate names: cellular retinoic acid-binding protein 1; cellular retinoic acid-binding protein I
Map Location: 9 A5.3 9 29.76 cM
Function: Cytosolic CRABPs may regulate the access of retinoic acid to the nuclear retinoic acid receptors.
Similarity: Belongs to the calycin superfamily. Fatty-acid binding protein (FABP) family. {ECO:0000305}.
Subcellular Location: Cytoplasm.
Reactome pathways: Import of palmitoyl-CoA into the mitochondrial matrix; Pyruvate metabolism; Regulation of pyruvate dehydrogenase (PDH) complex
GO function: retinal binding (IEA); retinoic acid binding (IEA); retinoid binding (TAS); retinol binding (IEA); transporter activity (IEA)
GO component: cytoplasm (IDA); cytosol (IEA)
Domains: Calycin; Calycin-like; Cytosolic fatty-acid binding; Lipocalin/cytosolic fatty-acid binding domain